Pathway figure: Interplay between ferroptosis and neuroinflammation in the pathogenesis of IS
Paper: Ferroptosis-immune crosstalk in CNS diseases: mechanisms and translational insights. Lili Li, et al. Front Immunol. 2026 Apr 30;17(NA). PMC13171374, F6
Text mining of the figure suggests these Homo sapiens genes: STAT3, IRF3, NCOA4, CGAS, GPX4, C3, MERTK, BDNF, IFNR, TREM2

Caption: The interplay between ferroptosis and neuroinflammation in the pathogenesis of IS. (E) Ischemia injury causes the rupture of neuronal mitochondria, accumulation of iron within cells, and increased production of ROS. Eventually, ferroptosis occurs, releasing HMGB1 and mtDNA. (A) Various dsDNA molecules derived from deceased cells or cellular organelles can participate in inflammatory responses and ferroptosis by activating the cGAS/STING pathway and NF-κB in microglia. Subsequently, activated STING upregulates nuclear receptor coactivator 4(NCOA4) expression, leading to ferritinophagy and a surge in ROS production via the Fenton reaction. Furthermore, because of the activation of signals such as NF-κB and STAT3, microglia exhibit a M1 pro-inflammatory phenotype, increasing the synthesis of ROS. Due to the excessive accumulation of ROS, Nrf2 is activated in microglia and exerts a regulatory role in ferroptosis. (B) The IFN-γ secreted by microglia can activate the JAK/STAT pathway of T cells, thereby amplifying the inflammatory response. (C)Neutrophils produce ROS to increase neuronal oxidative stress, and on the other hand, activated by HMGB1 released from ferroptosis cells neutrophils release NETs, eventually leading to neuronal ferroptosis. (D) IL-6 activates the JAK/STAT3 pathway in astrocytes, thereby promoting the secretion of hepcidin by these cells and inhibiting the surface Fpn iron transporter on neurons. Meanwhile, under inflammatory conditions, the glutamate transporter EAAT on the surface of astrocytes becomes inactive, resulting in the accumulation of extracellular glutamate. High levels of glutamate will inhibit the surface system xc- of microglia, reduce their antioxidant capacity and promote ferroptosis
